A compound

[Properties]
- Formula: C21H30O3
- Exact mass: 330.2195
- Mol weight: 330.46

The compound described above: Turricolol E
KEGG compound C10838

[Cross-references]
- CAS: 101392-12-5
- PubChem: 13021
- ChEBI: 9781
- KNApSAcK: C00002680
- NIKKAJI: J2.781.835H
